Canonical and Non-Canonical NFKB Pathways
NF-κB: master regulator of cellular responses in health and disease. Alexander Hoffmann, et al. Immun Inflamm. 2025 Sep 4;1(1). PMC12883533, F1

The Canonical and Non-Canonical NF-κB Pathways. The left diagram depicts the key molecular mechanisms of the canonical pathway that are engaged by TLRs, TNFR, and antigen receptors on B and T cells. They converge on the NEMO-containing IKK complex which phosphorylates canonical IκB proteins (e.g. IκBα) for degradation. Pre-existing NF-κB dimers (e.g. p50:RelA, also known as p50:p65) are released to translocate to the nucleus and bind target genes. The right diagram depicts the key molecular mechanisms initiated by BAFF-R, CD40 or LTβR. They converge on NIK and NEMO-less IKK, which phosphorylates the C-terminal domain of p100. C-terminal degradation of pre-existing p100 releases bound dimers (same as canonical pathway) and of newly-synthesized p100 allows for the generation of new p52 containing dimers (e.g. p52:RelB). BAFF-R, B-cell activating factor receptor; BCR, B-cell receptor; cIAP, cellular inhibitor of apoptosis protein; IKK, IκB kinase; IL1R, interleukin-1 receptor; IRAK, interleukin-1 receptor-associated kinase; LTβR, lymphotoxin-β receptor; MALT1, mucosa-associated lymphoid tissue lymphoma translocation protein 1; NEMO, NF-κB essential modulator; NF-κB, nuclear factor kappa-light-chain enhancer of activated B cells; NIK, NF-κB-inducing kinase; RIPK, receptor-interacting protein kinase; TAK1, transforming growth factor-β-activated kinase 1; TCR, T-cell receptor; TLR, Toll-like receptor; TNFR, tumor necrosis factor receptor; TRAF, TNFR-associated factor

Candidate Homo sapiens genes, from OCR of the figure and alias matching: BCR, CD40, LTBR, MYD88, IRAK4, TRAF6, IRAK1, MALT1, CARD11, RIPK1, TRAF2, BCL10, RELA, TRAF3, RELB
